S-adenosylmethioninamine biosynthesis in Geobacillus kaustophilus (strain HTA426)

Class: Amine and polyamine biosynthesis

Sub-pathway: S-adenosylmethioninamine from S-adenosyl-L-methionine
Step 1 of 1: S-adenosylmethionine decarboxylase proenzyme, gene speD (GK1400), UniProt Q5L051, EC 4.1.1.50
  S-adenosyl-L-methionine + H(+) = S-adenosyl 3-(methylsulfanyl)propylamine + CO2 [RHEA:15981]
  Cofactors: pyruvate
  Evidence for the pathway: by sequence model
Step 1 of 1: S-adenosylmethionine decarboxylase proenzyme, gene speH (GK2725), UniProt Q5KWC6, EC 4.1.1.50
  S-adenosyl-L-methionine + H(+) = S-adenosyl 3-(methylsulfanyl)propylamine + CO2 [RHEA:15981]
  Cofactors: pyruvate
  Evidence for the pathway: by sequence model
